A human disease entry

[Genes]
  COL27A1 (collagen type XXVII alpha 1 chain)

Name of this disease: Steel syndrome
KEGG disease H02300
Category: Congenital malformation

Steel syndrome is an autosomal recessive disease characterized by short stature, dysmorphic features, hip dislocations, radial head dislocations, carpal coalition, cavus feet, and scoliosis. It has been reported mutations in COL27A1 are responsible for Steel syndrome. COL27A1 encodes the pro-alpha chain of fibrillar collagen type XXVII. It has been suggested that COL27A1 may play an important role during cartilage mineralization.

[Classification]
  Human diseases in ICD-11 classification > 20 Developmental anomalies > Multiple developmental anomalies or syndromes > LD24  Syndromes with skeletal anomalies as a major feature

[Cross-references]
  ICD-11: LD24.Y
  OMIM: 615155

[References]
  Flynn JM et al. Steel syndrome: dislocated hips and radial heads, carpal coalition, scoliosis, short stature, and characteristic facial features. J Pediatr Orthop 30:282-8 (2010) doi:10.1097/BPO.0b013e3181d3e464
  Gariballa N et al. A novel aberrant splice site mutation in COL27A1 is responsible for Steel syndrome and extension of the phenotype to include hearing loss. Am J Med Genet A 173:1257-1263 (2017) doi:10.1002/ajmg.a.38153
  Gonzaga-Jauregui C et al. Mutations in COL27A1 cause Steel syndrome and suggest a founder mutation effect in the Puerto Rican population. Eur J Hum Genet 23:342-6 (2015) doi:10.1038/ejhg.2014.107
